MNXR156881: NC20:4 exchange

Reaction: Lignoceric acid or tetracosanoicacid C24:0 [side 1] = Lignoceric acid or tetracosanoicacid C24:0 [side 2]
Mass and charge balanced. Transport between compartments.

The same reaction in each source database:
- BiGG EX_lgn_e (NC20:4 exchange): Lignoceric acid or tetracosanoicacid C24:0 [model boundary] = Lignoceric acid or tetracosanoicacid C24:0 [extracellular]
- BiGG LIGNOt2 (Fatty acid transport via diffusion): Lignoceric acid or tetracosanoicacid C24:0 [cytosol] = Lignoceric acid or tetracosanoicacid C24:0 [extracellular]
